mt-Tl1 (MGI:MGI:102482)
GO-CAM causal activity model. Organism: Mus musculus.

Annotated activities:
- mt-Tl1 acts causally upstream of or within translational elongation [author statement supported by traceable reference: PMID 7332926]
- mt-Tl1 has triplet codon-amino acid adaptor activity [sequence similarity: PMID 7332926]
Other statements:
- mt-Tl1 (located in mitochondrion) [author statement supported by traceable reference: PMID 7332926]